MGST3
Organism: Homo sapiens
Identifier: O14880
Protein name: Glutathione S-transferase 3, mitochondrial

Regulation collected from pathway and interaction resources:
- hsa-miR-432 targets the mRNA of MGST3 [miRTarBase; PMID 32158694]
- Binding partners, no direction known: F10 [HPRD, SPIKE; PMID 16169070]; TFAM [HuRI, IntAct; PMID 32296183]

Intercellular roles and location: intracellular, transmembrane